Proline metabolism

Organism: Cryptosporidium muris RN66
Source: Library of Apicomplexan Metabolic Pathways (LAMP)

Enzymes:
- Proline hydroxylase; EC Number: 1.14.11.2; Gene id: CMU_032060
- Pyrroline-5-carboxylate reductase; EC Number: 1.5.1.2; Gene id: CMU_016970
- Pro-tRNA ligase; EC Number: 6.1.1.15; Gene id: CMU_020360
- other listed genes: CMU_004560, CMU_004570, CMU_016960

Proline is a non essential amino acid which is de novo synthesised from glutamate (glutamate metabolism pathway) in Cryptosporidium species [1]. This pathway shows the enzymes which catalyse the conversion of proline into 4-hydroxy-L-proline and pyrroline-5-carboxylate. The enzyme ornithine aminotransferase present in Toxoplasma gondii is absent in Cryptosporidium species. In addition, arginase (converts arginine into ornithine) present in Plasmodium falciparum is absent in Coccidia including Cryptosporidia and has led to the shortening of arginine and proline metabolism pathway in MPMP to proline metabolism pathway here.
List of genes annotated as tRNA-Pro in C. muris genome

Sources and fates of metabolites:
- substrate Proline, from Glutamate metabolism
- product 4-hydroxy-L-proline, used in ?
- substrate 2-oxoglutarate, from Tricarboxylic acid (TCA) cycle
- product Succinate, used in Tricarboxylic acid (TCA) cycle
